# propanoate:NAD+ oxidoreductase
KEGG reaction R13136

Equation:
Propanoate + NAD+ <=> Acrylic acid + NADH + H+

Compounds:
- NAD+ (C00003, C21H28N7O14P2)
- NADH (C00004, C21H29N7O14P2)
- H+ (C00080, H)
- Propanoate (C00163, C3H6O2)
- Acrylic acid (C00511, C3H4O2)

Substrate-product pairs:
- Propanoate / Acrylic acid (RC03601)

Pathways:
- Propanoate metabolism (map00640)
- Metabolic pathways (map01100)

Enzymes:
- acrylate reductase (EC 1.3.1.125)

Orthologs:
- acrylate reductase (ard, K26355)

Cross-references:
- RHEA: 72702
